Negative regulatory roles of DE-ETIOLATED1 in flowering time in Arabidopsis
Negative regulatory roles of DE-ETIOLATED1 in flowering time in Arabidopsis. Min-Young Kang, et al. Sci Rep. 2015;5:9728. PMC4428065, F7

DET1 suppresses FT and SOC1 expression through the photoperiod and autonomous pathways of flowering. In the photoperiod pathway, DET1 mainly represses flowering by modulating GI-mediated floral induction at the transcriptional and post-translational levels during daytime under SD. DET1 represses the function of daytime-expressed GI by preventing GI from binding to the FT promoter in a CO-independent pathway. In the autonomous pathway, DET1 interacts with MSI4/FVE and possibly modulates trimethylation of FLC chromatin to epigenetically induce FLC expression. Genes and proteins are represented as rectangles and ovals, respectively.

Possible Homo sapiens genes, matched automatically to the figure's text: GNAI3, GNAO1, GNAT1, GNAI2, GNAZ, GNAT3, GNAI1, DET1, GNAT2
